MSH2-MSH3 complex

Organism: Homo sapiens

Subunits:
DNA mismatch repair protein Msh2 (MSH2, UniProt P43246). Component of the post-replicative DNA mismatch repair system (MMR). Forms two different heterodimers: MutS alpha (MSH2-MSH6 heterodimer) and MutS beta (MSH2-MSH3 heterodimer) which binds to DNA mismatches thereby initiating DNA repair. When bound, heterodimers bend the DNA helix and shields approximately 20 base pairs. MutS alpha recognizes single base mismatches and dinucleotide insertion-deletion loops (IDL) in the DNA. MutS beta recognizes larger insertion-deletion loops up to 13 nucleotides long. After mismatch binding, MutS alpha or beta forms a ternary complex with the MutL alpha heterodimer, which is thought to be responsible for directing the downstream MMR events, including strand discrimination, excision, and resynthesis. ATP binding and hydrolysis play a pivotal role in mismatch repair functions. The ATPase activity associated with MutS alpha regulates binding similar to a molecular switch: mismatched DNA provokes ADP-->ATP exchange, resulting in a discernible conformational transition that converts MutS alpha into a sliding clamp capable of hydrolysis-independent diffusion along the DNA backbone. This transition is crucial for mismatch repair. MutS alpha may also play a role in DNA homologous recombination repair. In melanocytes may modulate both UV-B-induced cell cycle regulation and apoptosis.
DNA mismatch repair protein Msh3 (MSH3, UniProt P20585). Component of the post-replicative DNA mismatch repair system (MMR). Heterodimerizes with MSH2 to form MutS beta which binds to DNA mismatches thereby initiating DNA repair. When bound, the MutS beta heterodimer bends the DNA helix and shields approximately 20 base pairs. MutS beta recognizes large insertion-deletion loops (IDL) up to 13 nucleotides long. After mismatch binding, forms a ternary complex with the MutL alpha heterodimer, which is thought to be responsible for directing the downstream MMR events, including strand discrimination, excision, and resynthesis.